Organism: Bos taurus
Type: enzyme
General function: Translation, ribosomal structure and biogenesis
Specific function: Hydrolyzes ATP, and can also hydrolyze GTP with lower efficiency. Has lower affinity for GTP.

Associated metabolites:
ADP

Protein: Obg-like ATPase 1 (gene OLA1, UniProt Q2HJ33, BMDBP01189)